Equation: 3-O-(beta-D-GalNAc-(1->4)-beta-D-GlcA-(1->3)-beta-D-Gal-(1->3)-beta-D-Gal-(1->4)-beta-D-Xyl)-L-seryl-[protein] + UDP-alpha-D-glucuronate = 3-O-(beta-D-GlcA-(1->3)-beta-D-GalNAc-(1->4)-beta-D-GlcA-(1->3)-beta-D-Gal-(1->3)-beta-D-Gal-(1->4)-beta-D-Xyl)-L-seryl-[protein] + UDP + H(+)
Participants:
- 3-O-(beta-D-GalNAc-(1->4)-beta-D-GlcA-(1->3)-beta-D-Gal-(1->3)-beta-D-Gal-(1->4)-beta-D-Xyl)-L-seryl-[protein]: GENERIC:12575; reactive part O(3)-(N-acetyl-beta-D-galactosaminyl-(1->4)-beta-D-glucuronosyl-(1->3)-beta-D-galactosyl-(1->3)-beta-D-galactosyl-(1->4)-beta-D-xylosyl)-L-serine residue (CHEBI:132105)
- UDP-alpha-D-glucuronate [UDP-α-D-glucuronate(3−)]: CHEBI:58052; formula C15H19N2O18P2, charge -3; SMILES O=C([O-])[C@H]1O[C@H](OP(=O)([O-])OP(=O)([O-])OC[C@H]2O[C@@H](n3ccc(=O)[nH]c3=O)[C@H](O)[C@@H]2O)[C@H](O)[C@@H](O)[C@@H]1O
- 3-O-(beta-D-GlcA-(1->3)-beta-D-GalNAc-(1->4)-beta-D-GlcA-(1->3)-beta-D-Gal-(1->3)-beta-D-Gal-(1->4)-beta-D-Xyl)-L-seryl-[protein]: GENERIC:14058; reactive part O(3)-(beta-D-GlcA-(1->3)-beta-D-GalNAc-(1->4)-beta-D-GlcA-(1->3)-beta-D-Gal-(1->3)-beta-D-Gal-(1->4)-beta-D-Xyl)-L-serine residue (CHEBI:138442)
- UDP [UDP(3−)]: CHEBI:58223; formula C9H11N2O12P2, charge -3; SMILES O=c1ccn([C@@H]2O[C@H](COP(=O)([O-])OP(=O)([O-])[O-])[C@@H](O)[C@H]2O)c(=O)[nH]1
- H(+) [hydron]: CHEBI:15378; formula H, charge 1; SMILES [H+]
Reaction SMILES (left to right): *N[C@@H](CO[C@@H]1OC[C@@H](O[C@@H]2O[C@H](CO)[C@H](O)[C@H](O[C@@H]3O[C@H](CO)[C@H](O)[C@H](O[C@@H]4O[C@H](C(=O)[O-])[C@@H](O[C@@H]5O[C@H](CO)[C@@H](O)[C@H](O)[C@H]5NC(C)=O)[C@H](O)[C@H]4O)[C@H]3O)[C@H]2O)[C@H](O)[C@H]1O)C(*)=O.O=C1C=CN([C@@H]2O[C@H](COP(=O)([O-])OP(=O)([O-])O[C@H]3O[C@H](C(=O)[O-])[C@@H](O)[C@H](O)[C@H]3O)[C@@H](O)[C@H]2O)C(=O)N1>>*N[C@@H](CO[C@@H]1OC[C@@H](O[C@@H]2O[C@H](CO)[C@H](O)[C@H](O[C@@H]3O[C@H](CO)[C@H](O)[C@H](O[C@@H]4O[C@H](C(=O)[O-])[C@@H](O[C@@H]5O[C@H](CO)[C@@H](O)[C@H](O[C@@H]6O[C@H](C(=O)[O-])[C@@H](O)[C@H](O)[C@H]6O)[C@H]5NC(C)=O)[C@H](O)[C@H]4O)[C@H]3O)[C@H]2O)[C@H](O)[C@H]1O)C(*)=O.O=C1C=CN([C@@H]2O[C@H](COP(=O)([O-])OP(=O)([O-])[O-])[C@@H](O)[C@H]2O)C(=O)N1.[H+]
Status: approved, chemically balanced.

Enzymes curated in Swiss-Prot (9 proteins, 6 organisms):
- Caenorhabditis elegans: mig-22 (P45895); sqv-5 (Q7Z1Z1; experimental; PMID:12761549)
- Escherichia coli: kfoC (Q8L0V4; experimental; PMID:11943778)
- Homo sapiens (Human): CHSY3 (Q70JA7; experimental; PMID:12907687, PMID:42204168); CHSY1 (Q86X52; physiological direction left-to-right; experimental; PMID:11514575, PMID:12716890, PMID:42204168)
- Mus musculus (Mouse): Chsy3 (Q5DTK1; by similarity); Chsy1 (Q6ZQ11; physiological direction left-to-right; by similarity)
- Pasteurella multocida: hyaD (Q7BLV3)
- Pasteurella multocida (strain Pm70): fcbD (Q9CMP0; by similarity)

Literature: PMID:11943778, PMID:10818104, PMID:12145278, PMID:11514575

Enzyme classification: EC 2.4.1.226, N-acetylgalactosaminyl-proteoglycan 3-beta-glucuronosyltransferase
Cross-references: MetaCyc RXN-16324; KEGG R05931
Rhea entry RHEA:23428.
